Organism: Burkholderia pseudomallei (strain 1106a)

Sub-pathway: L-kynurenine from L-tryptophan
Step 1 of 2: Tryptophan 2,3-dioxygenase, gene kynA (BURPS1106A_0895), UniProt A3NS55, EC 1.13.11.11
  L-tryptophan + O2 = N-formyl-L-kynurenine [RHEA:24536]
  Cofactors: heme
  Function: Heme-dependent dioxygenase that catalyzes the oxidative cleavage of the L-tryptophan (L-Trp) pyrrole ring and converts L-tryptophan to N-formyl-L-kynurenine. Catalyzes the oxidative cleavage of the indole moiety.
  Evidence for the pathway: by sequence model
Step 2 of 2: Kynurenine formamidase, gene kynB (BURPS1106A_0897), UniProt A3NS57, EC 3.5.1.9
  N-formyl-L-kynurenine + H2O = L-kynurenine + formate + H(+) [RHEA:13009]
  Cofactors: Zn(2+)
  Function: Catalyzes the hydrolysis of N-formyl-L-kynurenine to L-kynurenine, the second step in the kynurenine pathway of tryptophan degradation.
  Evidence for the pathway: by sequence model

Pathway: L-tryptophan degradation via kynurenine pathway (amino-acid degradation) in Burkholderia pseudomallei (strain 1106a).
